Glycine biosynthesis in Francisella tularensis subsp. tularensis (strain FSC 198)

Class: Amino-acid biosynthesis

Sub-pathway: glycine from L-serine
Step 1 of 1: Serine hydroxymethyltransferase, gene glyA (FTF1241), UniProt Q14GZ5, EC 2.1.2.1
  (6R)-5,10-methylene-5,6,7,8-tetrahydrofolate + glycine + H2O = (6S)-5,6,7,8-tetrahydrofolate + L-serine [RHEA:15481]
  Cofactors: pyridoxal 5'-phosphate
  Location: Cytoplasm
  Evidence for the pathway: by sequence model
